Operon: ygaF to preR operon
Species: Bacillus subtilis 168
Database: SubtiWiki

Genes in order:
1. ygaF (BSU_08720): unknown
2. perR (BSU_08730): transcriptional repressor (Fur family)
